Nonaprenyl-4-hydroxybenzoate (cpd02419) in ModelSEED biochemistry

formula C52H77O3, charge -1, mass 749.0; SMILES CC(C)=CCC/C(C)=C/CC/C(C)=C/CC/C(C)=C/CC/C(C)=C/CC/C(C)=C/CC/C(C)=C/CC/C(C)=C/CC/C(C)=C/Cc1cc(C(=O)[O-])ccc1O; InChIKey YKKKMRBEPIZPBH-XWEAJCOCSA-M

Synonyms: 3,7,11,15,19,23,27,31,35-nonamethylhexatriaconta-2,6,10,14,18,22,26,30,34-nonaenyl ester; 3-Nonaprenyl-4-hydroxybenzoate; 3-solanesyl-4-hydroxybenzoate; 4-hydroxy-3-[(2E,6E,10E,14E,18E,22E,26E,30E)-3,7,11,15,19,23,27,31,35-nonamethylhexatriaconta-2,6,10,14,18,22,26,30,34-nonaen-1-yl]benzoate; 4-hydroxy-3-all-trans-nonaprenylbenzoate; 4-hydroxy-3-nonaprenylbenzoate; nonaprenyl-4-hydroxybenzoic acid

KEGG C03885; MetaCyc NONAPRENYL-4-HYDROXYBENZOATE; ChEBI 84502

Formed in:
- 4-Hydroxybenzoate + Solanesyl diphosphate => PPi + Nonaprenyl-4-hydroxybenzoate (rxn05034, EC 2.5.1.39)
- H2O + 2-Methyl-6-solanyl-1,4-benzoquinol => 5 H+ + Nonaprenyl-4-hydroxybenzoate (rxn23267)
Consumed in:
- H+ + Nonaprenyl-4-hydroxybenzoate => CO2 + 2-nonaprenylphenol (rxn13044, EC 4.1.1.-, 4.1.1.98)
- NADPH + O2 + H+ + Nonaprenyl-4-hydroxybenzoate => H2O + NADP + 3,4-dihydroxy-5-all-trans-nonaprenylbenzoate (rxn25475, EC 1.14.13.-)
- Nonaprenyl-4-hydroxybenzoate <=> CO2 + CPDQT-17 (rxn31065)